HNRNPAB (heterogeneous nuclear ribonucleoprotein A/B)
Signalling relations curated in SPIKE. Organism: Homo sapiens.

Upstream: MYC activates (+) HNRNPAB by transcription regulation. MYC putative target genes [Zeller 2006, PMID 17093053]
Upstream: ATM regulates (effect not stated) HNRNPAB by phosphorylation. Shelly
Interacts with: CNBP (Y2H) [PMID 17145710, 17353931]; ATG12 (Y2H) [PMID 17145710, 17353931]; TP63 (IP) [PMID 12692135, 20085233]; SF3A2 [PMID 17332742]; TLE5 (Y2H) [PMID 17145710, 17353931]; H2AX (IP) [PMID 20000738]; UBE2O (Y2H) [PMID 19549727]; POLR1E (Y2H) [PMID 17145710, 17353931]; ARHGDIA (Y2H) [PMID 17145710, 17353931]